3-Hydroxyacyl group of bacterial toxin (cpd13377) in ModelSEED biochemistry

formula C52H89N2O23P2R5, charge -4, mass 1178.0; SMILES *CCCCCCCC(O)CC(=O)N[C@H]1[C@H](OC[C@H]2O[C@H](OP(=O)([O-])[O-])[C@H](NC(=O)CC(O)CCCCCCC*)[C@@H](OC(=O)CC(O)CCCCCCC*)[C@@H]2O)O[C@H](CO*)[C@@H](OP(=O)([O-])[O-])[C@@H]1OC(=O)CC(O)CCCCCCC*

KEGG C11548

Formed in:
- 2 H2O + 3-(Acyloxy)acyl group of bacterial toxin <=> 2 Carboxylic acid + 3-Hydroxyacyl group of bacterial toxin (rxn06969, EC 3.1.1.77)
- 2 H2O + 3-(Acyloxy)acyl group of bacterial toxin <=> 3-Hydroxyacyl group of bacterial toxin + 2 Fatty acid (rxn39511)